Reaction: H2O + 4-Methylumbelliferyl heptanoate <-> 4-Methylumbelliferone + Heptanoate (SABIO-RK)

Actinidia eriantha: carboxylesterase (EC 3.1.1.1), CXE1 (Q0ZPV7). Source: High-resolution crystal structure of plant carboxylesterase AeCXE1, from Actinidia eriantha, and its complex with a high-affinity inhibitor paraoxon (PMID 17256879).
  - H2O + 4-Methylumbelliferyl heptanoate => 4-Methylumbelliferone + Heptanoate; recombinant; pH 8, 25 °C; Km(4-Methylumbelliferyl heptanoate) 1.91e-05 ± 4.7e-06 M, kcat 2 ± 0.28 s^-1, kcat/Km(4-Methylumbelliferyl heptanoate) 1.04e+05 ± 1.2e+04 M^-1 s^-1